Relations of Homo sapiens HTATSF1 in Comparative Toxicogenomics Database, through Pathway Commons
Gene-to-gene relations here were derived automatically, often by joining two papers through a shared chemical. They need not mean that one gene acts on the other.

HTATSF1 has its expression controlled by FGF2 [PMID 37664457]; INS [PMID 28628672]; NOG [PMID 27188386].
HTATSF1 is affected by 2,2',4,4'-Tetrabromodiphenyl ether [PMID 31675489]; 2,3,7,8-tetrachlorodibenzodioxine [PMID 21632981]; 3-isobutyl-1-methyl-7H-xanthine [PMID 28628672]; 4,4'-sulfonyldiphenol [PMID 34186270]; Arsenic [PMID 25304211]; FR900359 [PMID 37730182]; Gold [PMID 25523186]; N(alpha)-methyl-L-tryptophan [PMID 31054353]; Resveratrol [PMID 23557933]; all-trans-retinoic acid [PMID 21934132, 33167477]; azoxystrobin [PMID 33512557]; benzo[a]pyrene [PMID 27901495]; bisphenol A [PMID 28628672, 34186270]; caffeine [PMID 35688186]; coumarin [PMID 35688186]; decabromodiphenyl ether [PMID 31675489]; dexamethasone [PMID 28628672]; dorsomorphin [PMID 27188386]; doxorubicin [PMID 29803840]; fenpyroximate [PMID 33512557]; hydrogen peroxide [PMID 20044591]; hydroquinone O-beta-D-glucopyranoside [PMID 17103032]; indometacin [PMID 28628672]; ivermectin [PMID 32959892]; methylmercury chloride [PMID 23179753, 26272509].
HTATSF1 is affected by picoxystrobin [PMID 33512557]; ribonucleotide; rotenone [PMID 33512557]; testosterone enanthate [PMID 17440010]; thimerosal [PMID 27188386]; torcetrapib [PMID 23228038]; trichostatin A [PMID 26272509, 27188386]; valproic acid [PMID 23179753, 27188386, 29154799]; vorinostat [PMID 27188386].